MET activates RAP1 and RAC1

Organism: Homo sapiens
Source: Reactome R-HSA-8875555

Part of: MET promotes cell motility

The adapter protein GAB1 is involved in recruitment, through CRK and related CRKL proteins, of guanyl nucleotide exchange factors (GEFs) to the activated MET receptor. MET-associated GEFs, such as RAPGEF1 (C3G) and DOCK7, activate RAP1 and RAC1, respectively, leading to morphological changes that contribute to cell motility (Schaeper et al. 2000, Sakkab et al. 2000, Lamorte et al. 2002, Watanabe et al. 2006, Murray et al. 2014).
References, PMID: 16849525, 24518591, 10753869, 10871282, 12006644

Steps in order:

Step 1: GAB1 recruits CRK,CRKL to MET
Splicing isoforms of adapter protein CRK, CRK-1 (CRKI) and CRK-2 (CRKII), as well as the related adapter protein CRKL can be recruited to the activated MET receptor via association with tyrosine phosphorylated GAB1 (Garcia-Guzman et al. 1999, Schaeper et al. 2000, Sakkab et al. 2000, Lamorte et al. 2000, Lamorte et al. 2002).
Reaction: HGF:p-4Y-MET:p-5Y-GAB1, HGF:p-4Y-MET:GRB2-1:p-5Y-GAB1 [plasma membrane] + CRK, CRKL [cytosol] -> HGF:p-4Y-MET:p-5Y-GAB1, HGF:p-4Y-MET:GRB2-1:p-5Y-GAB1:CRK,CRKL [plasma membrane]
Where:
  HGF:p-4Y-MET:p-5Y-GAB1, HGF:p-4Y-MET:GRB2-1:p-5Y-GAB1 = any of HGF:p-4Y-MET dimer:GRB2-1:p-5Y-GAB1, HGF:p-4Y-MET dimer:p-5Y-GAB1
  HGF:p-4Y-MET dimer:GRB2-1:p-5Y-GAB1 = complex of GRB2-1, HGF:p-4Y-MET dimer, p-5Y-GAB1
  HGF:p-4Y-MET dimer = complex of 2 HGF dimer:p-4Y-MET
  HGF dimer:p-4Y-MET = complex of p-4Y-MET {O4'-phospho-L-tyrosine at 1234, O4'-phospho-L-tyrosine at 1235, O4'-phospho-L-tyrosine at 1349, O4'-phospho-L-tyrosine at 1356}, HGF dimer
  HGF dimer = complex of HGF(495-728), HGF(32-494)
  p-5Y-GAB1: with O4'-phospho-L-tyrosine at 627, O4'-phospho-L-tyrosine at 659, O4'-phospho-L-tyrosine at 447, O4'-phospho-L-tyrosine at 472, O4'-phospho-L-tyrosine at 589
  HGF:p-4Y-MET dimer:p-5Y-GAB1 = complex of HGF:p-4Y-MET dimer, p-5Y-GAB1
  CRK, CRKL = any of crkL, CRK
  HGF:p-4Y-MET:p-5Y-GAB1, HGF:p-4Y-MET:GRB2-1:p-5Y-GAB1:CRK,CRKL = complex of HGF:p-4Y-MET:p-5Y-GAB1, HGF:p-4Y-MET:GRB2-1:p-5Y-GAB1, CRK, CRKL
References, PMID: 12138161, 10618718, 10753869, 10871282, 11146548
Follows, from another pathway: MET phosphorylates GAB1 (in MET activates PI3K/AKT signaling)
Followed by: step 4, step 2
Leads on, in another pathway, to: GGA3 associates with activated MET receptor (in MET receptor recycling)

Step 2: RAPGEF1 binds CRK,CRKL
Once recruited to the activated MET receptor complex by binding to tyrosine phosphorylated GAB1, CRK or related CRKL bind the Rap guanine nucleotide exchange factor RAPGEF1 (C3G) (Sakkab et al. 2000, Lamorte et al. 2002).
Reaction: RAPGEF1 [cytosol] + HGF:p-4Y-MET:p-5Y-GAB1, HGF:p-4Y-MET:GRB2-1:p-5Y-GAB1:CRK,CRKL [plasma membrane] -> HGF:p-4Y-MET:p-5Y-GAB1, HGF:p-4Y-MET:GRB2-1:p-5Y-GAB1:CRK,CRKL:RAPGEF1 [plasma membrane]
Where:
  HGF:p-4Y-MET:p-5Y-GAB1, HGF:p-4Y-MET:GRB2-1:p-5Y-GAB1:CRK,CRKL:RAPGEF1 = complex of RAPGEF1, HGF:p-4Y-MET:p-5Y-GAB1, HGF:p-4Y-MET:GRB2-1:p-5Y-GAB1:CRK,CRKL
References, PMID: 10753869, 12006644
Followed by: step 3

Step 3: RAPGEF1 activates RAP1
The level of activated (GTP-bound) RAP1 increases rapidly after HGF stimulation. The recruitment of RAPGEF1 (C3G) to CRK or CRKL bound to MET-phosphorylated GAB1 brings RAPGEF1 to the plasma membrane, where it can act on its substrate, RAP1, catalyzing guanine nucleotide exchange from GDP to GTP (Sakkab et al. 2000, Lamorte et al. 2002).
Reaction: GTP [cytosol] + RAP1:GDP [plasma membrane] -> GDP [cytosol] + RAP1:GTP [plasma membrane]
Catalysed by: HGF:p-4Y-MET:p-5Y-GAB1, HGF:p-4Y-MET:GRB2-1:p-5Y-GAB1:CRK,CRKL:RAPGEF1 [plasma membrane], guanyl-nucleotide exchange factor activity (active unit: RAPGEF1)
Where:
  RAP1:GDP = complex of RAP1, GDP
  RAP1 = any of RAP1A, RAP1B
  RAP1:GTP = complex of RAP1, GTP
References, PMID: 10753869, 12006644

Step 4: CRK,CRKL recruits RAC1 GEF to activated MET
Recruitment of CRK or related CRKL to MET-phosphorylated GAB1 results in increased level of activated RAC1 (RAC1:GTP), a necessary step in HGF-induced cell motility (Lamorte et al. 2002, Watanabe et al. 2006). DOCK7 was recently implicated as a RAC1 guanyl nucleotide exchange factor (GEF) recruited to activated MET receptor via GAB1. Binding of DOCK7 to GAB1-bound CRK or CRKL was proposed but has not been examined (Murray et al. 2014).
Reaction: (DOCK7) [cytosol] + HGF:p-4Y-MET:p-5Y-GAB1, HGF:p-4Y-MET:GRB2-1:p-5Y-GAB1:CRK,CRKL [plasma membrane] -> HGF:p-4Y-MET:p-5Y-GAB1, HGF:p-4Y-MET:GRB2-1:p-5Y-GAB1:CRK,CRKL:(DOCK7) [plasma membrane]
Where:
  (DOCK7) = any of DOCK7
  HGF:p-4Y-MET:p-5Y-GAB1, HGF:p-4Y-MET:GRB2-1:p-5Y-GAB1:CRK,CRKL:(DOCK7) = complex of (DOCK7), HGF:p-4Y-MET:p-5Y-GAB1, HGF:p-4Y-MET:GRB2-1:p-5Y-GAB1:CRK,CRKL
References, PMID: 16849525, 24518591, 12006644
Followed by: step 5

Step 5: DOCK7 activates RAC1
DOCK7, recruited to the activated MET receptor complex through GAB1 and, possibly, CRK or CRKL, stimulates guanyl nucleotide exchange on RAC1 from GDP to GTP, resulting in RAC1 activation and HGF-stimulated cell migration/invasion (Murray et al. 2014).
Activation of RAC1 in response to HGF stimulation was reported to depend on the endosomal protein RAB5 and RAC1 guanyl exchange factor (GEF) TIAM1 (Palamidessi et al. 2008).
Reaction: RAC1:GDP [plasma membrane] + GTP [cytosol] -> RAC1:GTP [plasma membrane] + GDP [cytosol]
Catalysed by: HGF:p-4Y-MET:p-5Y-GAB1, HGF:p-4Y-MET:GRB2-1:p-5Y-GAB1:CRK,CRKL:(DOCK7) [plasma membrane], guanyl-nucleotide exchange factor activity (active unit: (DOCK7))
Where:
  RAC1:GDP = complex of GDP, RAC1
  RAC1:GTP = complex of GTP, RAC1
References, PMID: 18614017, 24518591

Members (11): CRK, CRKL, DOCK7, GAB1, GRB2, HGF, MET, RAC1, RAP1A, RAP1B, RAPGEF1